A KEGG ortholog group

## Pathways
- Homologous recombination (map03440)
- FoxO signaling pathway (map04068)
- Cell cycle (map04110)
- Oocyte meiosis (map04114)
- p53 signaling pathway (map04115)
- PI3K-Akt signaling pathway (map04151)
- Cellular senescence (map04218)
- Progesterone-mediated oocyte maturation (map04914)
- Cushing syndrome (map04934)
- Hepatitis C (map05160)
- Hepatitis B (map05161)
- Measles (map05162)
- Human papillomavirus infection (map05165)
- Human T-cell leukemia virus 1 infection (map05166)
- Epstein-Barr virus infection (map05169)
- Pathways in cancer (map05200)
- Viral carcinogenesis (map05203)
- Prostate cancer (map05215)
- Small cell lung cancer (map05222)
- Gastric cancer (map05226)

## Functional classification
- KEGG Orthology (KO) > Brite Hierarchies > Protein families: metabolism > Protein kinases
- KEGG Orthology (KO) > Brite Hierarchies > Protein families: genetic information processing > DNA replication proteins
- KEGG Orthology (KO) > Brite Hierarchies > Protein families: genetic information processing > Chromosome and associated proteins
- Enzymes > 2. Transferases > 2.7  Transferring phosphorus-containing groups > 2.7.11  Protein-serine/threonine kinases > 2.7.11.22  cyclin-dependent kinase
- Protein kinases > Serine/threonine kinases: CMGC group > CDK family
- DNA replication proteins > Eukaryotic type > DNA Replication Initiation Factors > CDK (cyclin dependent kinase)
- Chromosome and associated proteins > Eukaryotic type > Centrosome formation proteins > Kinases and associated factors

This ortholog is cyclin-dependent kinase 2.
KEGG ortholog K02206
Symbol: CDK2
EC: 2.7.11.22

## Genes in model organisms
- Homo sapiens (human): CDK2
- Mus musculus (house mouse): Cdk2
- Drosophila melanogaster (fruit fly): Cdk2
- Arabidopsis thaliana (thale cress): CDC2
- Rattus norvegicus (rat): Cdk2
- Danio rerio (zebrafish): cdk2
- Oryza sativa japonica (Japanese rice): CDC2-2, CDC2-1

## Cross-references
- COG: COG0515
- GO: 0004693

## References
- Elledge SJ and Spottswood MR. A new human p34 protein kinase, CDK2, identified by complementation of a cdc28 mutation in Saccharomyces cerevisiae, is a homolog of Xenopus Eg1. EMBO J 10:2653-9 (1991) PMID:1714386
- Zhao H et al. Loss of cyclin-dependent kinase 2 (CDK2) inhibitory phosphorylation in a CDK2AF knock-in mouse causes misregulation of DNA replication and centrosome duplication. Mol Cell Biol 32:1421-32 (2012) doi:10.1128/MCB.06721-11
